Next-generation non-animal models for inflammatory bowel disease: In vitro and in silico approaches for mechanistic understanding
Next-generation non-animal models for inflammatory bowel disease: In vitro and in silico approaches for mechanistic understanding. Priyanka Raju Chougule, et al. NAM J. 2025;1(NA). PMC13289268, F4

NAMs target NF-κB, JAK-STAT, Nrf2, and apoptosis in IBD: a multi-pathway approach to restore gut homeostasis

Possible Homo sapiens genes, matched automatically to the figure's text: JAK2, STAT3, BAX, KEAP1
